Methanogenesis from CO(2) in Methanothermus fervidus

Class: One-carbon metabolism

Sub-pathway: methyl-coenzyme M from 5,10-methylene-5,6,7,8-tetrahydromethanopterin
Step 2 of 2: Tetrahydromethanopterin S-methyltransferase subunit E, gene mtrE, UniProt Q49176, EC 7.2.1.4
  5-methyl-5,6,7,8-tetrahydromethanopterin + coenzyme M + 2 Na(+)(in) = 5,6,7,8-tetrahydromethanopterin + methyl-coenzyme M + 2 Na(+)(out) [RHEA:53492]
  Location: Cell membrane; Multi-pass membrane protein
